A lipid-related gene of Mus musculus (LIPID MAPS Proteome Database).

EC Number: 2.3.1.225
Catalytic Activity: Palmitoyl-CoA + [protein]-L-cysteine = [protein]-S-palmitoyl-L-cysteine + CoA.
Function: Palmitoyltransferase with broad specificity. Palmitoylates GABA receptors on their gamma subunit (GABRG1, GABRG2 and GABRG3), which regulates synaptic clustering and/or cell surface stability. Palmitoylates glutamate receptors GRIA1 and GRIA2, which leads to their retention in Golgi. {ECO:0000269 PubMed:15229235, ECO:0000269 PubMed:15603741, ECO:0000269 PubMed:16129400}.
Ptm: Autopalmitoylated.
Similarity: Belongs to the DHHC palmitoyltransferase family. {ECO:0000305}.
Similarity: Contains 1 DHHC-type zinc finger. {ECO:0000255 PROSITE-ProRule:PRU00067}.
Subcellular Location: Golgi apparatus membrane {ECO:0000269 PubMed:12163046, ECO:0000269 PubMed:15229235, ECO:0000269 PubMed:16129400}; Multi-pass membrane protein {ECO:0000269 PubMed:12163046, ECO:0000269 PubMed:15229235, ECO:0000269 PubMed:16129400}.
Tissue Specificity: Widely expressed, with highest levels in brain. In the brain, expressed only in neurons (at protein level). {ECO:0000269 PubMed:12163046, ECO:0000269 PubMed:15229235, ECO:0000269 PubMed:15603741}.
GO function: palmitoyltransferase activity (IDA); protein-cysteine S-palmitoyltransferase activity (IEA); zinc ion binding (IEA)
GO process: protein palmitoylation (IDA); protein targeting (IDA)
GO component: Golgi apparatus (IDA); integral component of membrane (IEA)
Domains: Zinc finger, DHHC-type, palmitoyltransferase

Name of this entry: Zdhhc3, zinc finger, DHHC domain containing 3 (Mus musculus).